Pathway: AMP biosynthesis via de novo pathway
Organism: Histophilus somni (strain 129Pt) (Haemophilus somnus)

Class: Purine metabolism

Sub-pathway: AMP from IMP
Step 1 of 2: Adenylosuccinate synthetase, gene purA (HS_1328), UniProt Q0I4Q5, EC 6.3.4.4
  IMP + L-aspartate + GTP = N(6)-(1,2-dicarboxyethyl)-AMP + GDP + phosphate + 2 H(+) [RHEA:15753]
  Cofactors: Mg(2+)
  Location: Cytoplasm
  Function: Plays an important role in the de novo pathway of purine nucleotide biosynthesis. Catalyzes the first committed step in the biosynthesis of AMP from IMP.
  Evidence for the pathway: by sequence model
